Reaction: H+ + NADPH + D-Erythrose <-> NADP+ + Erythritol (SABIO-RK)

Bacillus subtilis: With NAD(+) or NADP(+) as acceptor (EC 1.1.1), iolS (P46336). Source: Structural and catalytic diversity in the two family 11 aldo-keto reductases (PMID 15019785).
  D-Erythrose + NADPH + H+ => Erythritol + NADP+; rate law Michaelis-Menten; pH 7, 25 °C; concentration(D-Erythrose) 0.255 M, concentration(NADPH) 0.00025 M, kcat 2.97 s^-1, Km(D-Erythrose) 0.207 M
Bacillus subtilis: With NAD(+) or NADP(+) as acceptor (EC 1.1.1), yhdN (P80874). Source: Structural and catalytic diversity in the two family 11 aldo-keto reductases (PMID 15019785).
  H+ + D-Erythrose + NADPH => NADP+ + Erythritol; rate law Substrate inhibition; pH 7, 25 °C; kcat 4.02 s^-1, concentration(D-Erythrose) 0.255 M, concentration(NADPH) 0.00025 M, Km(D-Erythrose) 0.00054 M
Caenorhabditis elegans: L-xylulose reductase (EC 1.1.1.10), dhs-21 (Q21929). Source: DHS-21, a dicarbonyl/L-xylulose reductase (DCXR) ortholog, regulates longevity and reproduction in Caenorhabditis elegans (PMID 21477590).
  H+ + D-Erythrose + NADPH => NADP+ + Erythritol; recombinant; pH 7; kcat/Km(D-Erythrose) 6750 M^-1 s^-1, kcat 1.8 s^-1, concentration(D-Erythrose) 2e-05 to 0.008 M, Km(D-Erythrose) 0.00027 M, concentration(NADPH) 0.0001 M
Candida intermedia: aldehyde reductase (EC 1.1.1.21). Source: Multiple forms of xylose reductase in Candida intermedia: comparison of their functional properties using quantitative structure-activity relationships, steady-state kinetic analysis, and pH studies (PMID 14690376).
  H+ + NADPH + D-Erythrose => Erythritol + NADP+; rate law Michaelis-Menten; pH 7, 25 °C; Km(D-Erythrose) 3.3e-05 M, kcat/Km(D-Erythrose) 7.36e+05 M^-1 s^-1, kcat 24.3 s^-1, concentration(NADPH) 0.00022 M
Cavia porcellus: L-xylulose reductase (EC 1.1.1.10), DCXR (Q920N9). Source: Molecular characterization of mammalian dicarbonyl/L-xylulose reductase and its localization in kidney (PMID 11882650).
  NADPH + D-Erythrose + H+ => NADP+ + Erythritol; tissue kidney; recombinant; pH 7, 25 °C; kcat/Km(D-Erythrose) 4.7e+04 M^-1 s^-1, Km(D-Erythrose) 0.00059 M, kcat 28 s^-1
Homo sapiens: L-xylulose reductase (EC 1.1.1.10), DCXR (Q7Z4W1). Source: Molecular characterization of mammalian dicarbonyl/L-xylulose reductase and its localization in kidney (PMID 11882650).
  D-Erythrose + NADPH + H+ => NADP+ + Erythritol; tissue kidney; recombinant; pH 7, 25 °C; kcat/Km(D-Erythrose) 180 M^-1 s^-1, Km(D-Erythrose) 0.0024 M, kcat 0.43 s^-1
Mesocricetus auratus: L-xylulose reductase (EC 1.1.1.10), DCXR (Q91XV4). Source: Molecular characterization of mammalian dicarbonyl/L-xylulose reductase and its localization in kidney (PMID 11882650).
  NADPH + H+ + D-Erythrose => NADP+ + Erythritol; tissue kidney; recombinant; pH 7, 25 °C; Km(D-Erythrose) 0.0039 M, kcat 23 s^-1, kcat/Km(D-Erythrose) 5900 M^-1 s^-1
Mus musculus: L-xylulose reductase (EC 1.1.1.10), Dcxr (Q91X52). Source: Molecular characterization of mammalian dicarbonyl/L-xylulose reductase and its localization in kidney (PMID 11882650).
  H+ + NADPH + D-Erythrose => Erythritol + NADP+; tissue kidney; recombinant; pH 7, 25 °C; kcat/Km(D-Erythrose) 3200 M^-1 s^-1, kcat 18 s^-1, Km(D-Erythrose) 0.0057 M
Oryctolagus cuniculus: aldehyde reductase (EC 1.1.1.21), AKR1B1 (P15122). Source: Effects of elevated glucose concentrations on the metabolism of the aortic wall (PMID 4640951).
  H+ + NADPH + D-Erythrose => NADP+ + Erythritol; tissue aorta; pH 6.2, 30 °C; Km(D-Erythrose) 0.00023 M, concentration(NADPH) 0.0001 M
Rattus norvegicus: L-xylulose reductase (EC 1.1.1.10), Dcxr (Q920P0). Source: Molecular characterization of mammalian dicarbonyl/L-xylulose reductase and its localization in kidney (PMID 11882650).
  D-Erythrose + NADPH + H+ => Erythritol + NADP+; tissue kidney; recombinant; pH 7, 25 °C; Km(D-Erythrose) 0.006 M, kcat/Km(D-Erythrose) 3000 M^-1 s^-1, kcat 18 s^-1